Reaction: N,N'-diacetylchitobiose (CHEBI:28681) + water (CHEBI:15377) => N-acetyl-beta-D-glucosamine (CHEBI:28009) + N-acetyl-beta-D-glucosamine (CHEBI:28009)

Catalytic residues:
- Asp180 (Asp130 in PDB 2ebn chain A, CATH 3.20.20.80): electrostatic stabiliser
- Glu182 (Glu132 in PDB 2ebn chain A, CATH 3.20.20.80): proton shuttle (general acid/base)

Mechanism proposal 1 (rating 3 of 3): It has been proposed that the family 18 glycohydrolases function via a substrate-assisted mechanism, involving only one acid residue. In this mechanism, Glu132 acts as the proton donor, and the N-acetyl group of the leaving GlcNAc acts as the nucleophile. Asp130 would stabilise the positive charge on the nitrogen of the N-acetyl group in the transition state intermediate.
Step 1. 
References: (PMID:7947807); (PMID:10595536); (PMID:11515537); (PMID:8535779)

The enzyme is mannosyl-glycoprotein endo-beta-N-acetylglucosaminidase (EC 3.2.1.96), M-CSA entry 926. Reference protein: endOF1 (P36911) of Elizabethkingia meningoseptica (Chryseobacterium meningosepticum).
Endo-beta-N-acetylglucosaminidases cleave asparagine-linked oligomannose and hybrid, but not complex, oligosaccharides from glycoproteins [PMID:11515537]. They belong to glycosyl hydrolase family 18.
